Organism: Saccharolobus islandicus (strain Y.G.57.14 / Yellowstone #1) (Sulfolobus islandicus)

Sub-pathway: cob(II)yrinate a,c-diamide from sirohydrochlorin (anaerobic route)
Step 1 of 10: Sirohydrochlorin cobaltochelatase, gene cbiX (YG5714_1810), UniProt C3N773, EC 4.99.1.3
  Co-sirohydrochlorin + 2 H(+) = sirohydrochlorin + Co(2+) [RHEA:15893]
  Evidence for the pathway: by sequence model
Step 6 of 10: Cobalt-precorrin-5B C(1)-methyltransferase, gene cbiD (YG5714_0113), UniProt C3N8G7, EC 2.1.1.195
  Co-precorrin-5B + S-adenosyl-L-methionine = Co-precorrin-6A + S-adenosyl-L-homocysteine [RHEA:26285]
  Evidence for the pathway: by sequence model
Step 8 of 10: Probable cobalt-precorrin-6B C(15)-methyltransferase (decarboxylating), gene cbiT (YG5714_0112), UniProt C3N8G6, EC 2.1.1.196
  Co-precorrin-6B + S-adenosyl-L-methionine = Co-precorrin-7 + S-adenosyl-L-homocysteine + CO2 [RHEA:36067]
  Evidence for the pathway: by sequence model

Sub-pathway: adenosylcobalamin from cob(II)yrinate a,c-diamide
Step 7 of 7: Adenosylcobinamide-GDP ribazoletransferase, gene cobS (YG5714_2259), UniProt C3N903, EC 2.7.8.26
  alpha-ribazole + adenosylcob(III)inamide-GDP = adenosylcob(III)alamin + GMP + H(+) [RHEA:16049]
  alpha-ribazole 5'-phosphate + adenosylcob(III)inamide-GDP = adenosylcob(III)alamin 5'-phosphate + GMP + H(+) [RHEA:23560]
  Cofactors: Mg(2+)
  Location: Cell membrane; Multi-pass membrane protein
  Function: Joins adenosylcobinamide-GDP and alpha-ribazole to generate adenosylcobalamin (Ado-cobalamin). Also synthesizes adenosylcobalamin 5'-phosphate from adenosylcobinamide-GDP and alpha-ribazole 5'-phosphate.
  Evidence for the pathway: by sequence model

Pathway: adenosylcobalamin biosynthesis (cofactor biosynthesis) in Saccharolobus islandicus (strain Y.G.57.14 / Yellowstone #1) (Sulfolobus islandicus).
